# The Fst Toxin (Fst) Family (TC 1.C.64)

Transporter Classification Database family. Class 1: Channels/Pores; subclass 1.C: Pore-Forming Toxins (Proteins and Peptides). 16 transport systems.

1.C.64.1.1  Fst peptide toxin of 33 aas and 1 TMS. It's 3-d structure is known (2KV5) and is identical to the Fst toxin from Enterococcus faecalis (Nonin-Lecomte et al. 2021).
  Example: Fst of plasmid pAD1 of Enterococcus faecalis [Enterococci]
  Substrates: molecule
  Protein: Q9RLG7 - Fst ala RNAI - Enterococcus faecalis (Streptococcus faecalis) - 1 TMS - Cell membrane / Multi-pass membrane protein
  Structures: 2KV5
  PMIDs: 8586250, 8384618, 7531349

1.C.64.1.2  Toxic peptide of 31 aas and 1 TMS
  Example: Toxic peptide of Enterococcus hirae
  Substrates: molecule
  Protein: I6T5P7 - Uncharacterized protein - Enterococcus hirae (strain ATCC 9790 / DSM 20160 / JCM 8729 / LMG 6399 / NBRC 3181 / NCIMB 6459 / NCDO 1258) - 1 TMS

1.C.64.1.3  Putative toxic peptide of 32 aas and 1 TMS.
  Example: Peptide of Streptococcus agalactiae
  Substrates: molecule
  Protein: EPU65115 - EPU65115.1 hypothetical protein SAG0307_04660 - Streptococcus agalactiae GB00083 - 1 TMS

1.C.64.1.4  Putative toxic peptide of 32 aas and 1 TMS
  Example: Toxic peptide of Streptococcus mutans
  Substrates: molecule
  Protein: EMB84096 - EMB84096.1 hypothetical protein SMU54_07882 - Streptococcus mutans A9 - 1 TMS

1.C.64.1.5  Toxic peptide of 35 aas and 1 TMS
  Example: Toxic peptide of Lactobacillus gasseri
  Substrates: molecule
  Protein: Q65YW1 - Putative uncharacterized protein orf 35 - Lactobacillus gasseri - 1 TMS

1.C.64.1.7  type I toxin-antitoxin system Fst family toxin of 29 aas and 1 TMS
  Example: Toxin of Lactobacillus casei
  Substrates: molecule
  Protein: WP_003606150 - WP_003606150.1 type I toxin-antitoxin system Fst family toxin - Lacticaseibacillus paracasei - 1 TMS

1.C.64.1.8  Type I toxin-antitoxin system, Fst family toxin, of 31 aas and 1 TMS.
  Example: Toxin of Staphylococcus epidermidis
  Substrates: molecule
  Protein: WP_017176713 - WP_017176713.1 MULTISPECIES: type I toxin-antitoxin system Fst family toxin - Staphylococcus - 1 TMS

1.C.64.1.9  Uncharacterized protein of 31 aas and 1 TMS
  Example: UP of Streptococcus pyogenes
  Protein: AGQ28662 - AGQ28662.1 hypothetical protein L897_07745 - Streptococcus pyogenes HSC5 - 1 TMS

1.C.64.1.10  Putative toxic peptide of 33 aas and 1 TMS
  Example: Toxic peptide of Lactococcus lactis
  Substrates: molecule
  Protein: T0UST0 - Uncharacterized protein - Lactococcus lactis subsp. cremoris TIFN7 - 1 TMS

1.C.64.1.11  Type I toxin-antitoxin system, Fst family toxin, of 30 aas and 1 TMS.
  Example: Toxin of Streptococcus mitis
  Protein: WP_000970380 - WP_000970380.1 type I toxin-antitoxin system Fst family toxin - Streptococcus mitis - 1 TMS

1.C.64.1.12  Toxic peptide of 29 aas and 1 TMS (plasmid-encoded).
  Example: toxin of Lacticaseibacillus rhamnosus
  Protein: APQ43789.1 - Lpt (plasmid) - Lacticaseibacillus rhamnosus - 1 TMS

1.C.64.1.13  Small polypeptide toxin of 35 aas and 1 TMS, LdrD. Its 3-d structure is known (PDB # 5LBJ) (Nonin-Lecomte et al. 2021).
  Example: LdrD of Escherichia coli (strain K12)
  Substrates: inorganic ion
  Protein: ldrD (Q6BF25) - Small toxic polypeptide LdrD - Escherichia coli (strain K12) - 1 TMS - Cell inner membrane / Single-pass membrane protein

1.C.64.1.14  Type I toxin-antitoxin system Fst family toxin, PepA1 or SprA1, of 31 aas and 1 TMSs. It's 3-d structure is known (PDB # 4B19) (Nonin-Lecomte et al. 2021)
  Example: PEPA1 of Staphylococcus aureus
  Substrates: inorganic ion
  Protein: MBA8650993.1 - type I toxin-antitoxin system Fst family toxin PepA1 - Staphylococcus aureus - 1 TMS

1.C.64.1.15  Type I toxin-antitoxin system Fst family toxin of 32 aas and 1 TMS.
  Example: Toxin of Staphylococcus sp.
  Protein: WP_141754689.1 - MULTISPECIES: type I toxin-antitoxin system Fst family toxin - Staphylococcus - 1 TMS

1.C.64.1.16  
  Substrates: molecule
  Protein: CAQ31718.1

1.C.64.2.1  Putative toxic peptide of 30 aas and 1 TMS
  Substrates: molecule